a trans-delta2-cis,cis-delta17,35-C54:3-[acp] (cpd28624) in ModelSEED biochemistry

formula C68H126N3O9PR2S, charge 0; SMILES *[NH2+][C@@H](COP(=O)([O-])OCC(C)(C)[C@@H](O)C(=O)NCCC(=O)NCCSC(=O)/C=C/CCCCCCCCCCCCC/C=C\CCCCCCCCCCCCCCCC/C=C\CCCCCCCCCCCCCCCCCC)C(*)=O

Synonyms: trans-D2-cis-cis-D17-35-C54-3-ACPs

MetaCyc trans-D2-cis-cis-D17-35-C54-3-ACPs

Formed in:
- a cis,cis-delta17,35-3-hydroxyC54:2-[acp] <=> H2O + a trans-delta2-cis,cis-delta17,35-C54:3-[acp] (rxn26592)
Consumed in:
- NADH + H+ + a trans-delta2-cis,cis-delta17,35-C54:3-[acp] <=> NAD + a cis,cis-delta17,35-C54:2-[acp] (rxn26604, EC 1.3.1.10)